A drug

[Properties]
  Formula: C60H92N12O10. 2HCl
  Exact mass: 1212.6593
  Mol weight: 1214.36

[Efficacy]
  Antibacterial

This drug is Gramicidin S hydrochloride (JAN).
KEGG drug D02230
Also called: Gramicidin S dihydrochloride

[Classification]
  Anatomical Therapeutic Chemical (ATC) classification > R RESPIRATORY SYSTEM > R02 THROAT PREPARATIONS > R02A THROAT PREPARATIONS > R02AB Antibiotics > R02AB30 Gramicidin
  Antimicrobials > Antibacterials > Cell membrane function inhibitor > Peptide

[Comment]
  ATC code: R02AB30
  Chemical structure group: DG01043

[Cross-references]
  CAS: 15207-30-4
  PubChem: 7849289
  LigandBox: D02230
